BirA regulon
Stenotrophomonas maltophilia K279a, RegPrecise 3

Biological process: Biotin biosynthesis
Effector: Biotin
Regulator family: BirA
Regulator locus tag: Smlt0282
Regulog: BirA - Xanthomonadales
Regulator type: Transcription factor
Regulation mode: repressor
Size: 5 genes in 1 operons
Method: comparative genomics reconstruction; positions are relative to the first gene's start codon

Regulated operons:
Operon bioB-bioF-bioH-XAC0384-bioC
  Site: CCGTAAACC-(16)-GGTTGACAG at -91 (score 8.2)
  bioB (Smlt4459): Biotin synthase (EC 2.8.1.6)
  bioF (Smlt4460): 8-amino-7-oxononanoate synthase (EC 2.3.1.47)
  bioH (Smlt4461): Biotin synthesis protein bioH
  XAC0384 (Smlt4462): putative short chain dehydrogenase
  bioC (Smlt4463): Biotin synthesis protein bioC
